SynGO synapse annotation of Chrna6
Organism: Mus musculus
Type: Gene Ontology causal activity model
Rationale: Detection of nAchRs subunits in sub synaptic fractions of rodent striatal synaptosomes with Western Blot. Experimental description: The animals used in this work were male Wistar rats (10-14 weeks old) and male C57BL/6 mice (10-12 weeks old) obtained from Charles River (Barcelona, Spain).

Annotated activities:
1. activity of Chrna6 [cell fractionation, immunodetection assay, qualitative western immunoblotting: PMID 24607281]
   occurs in: postsynaptic membrane (part of striatum) [PMID 24607281]

Gene products: Chrna6